Etv5
Organism: Mus musculus
Protein name: ETS translocation variant 5

Receptors in cell-cell communication lists:
1. Erbb2 (Receptor tyrosine-protein kinase erbB-2): listed by LIANA mouse consensus